MNXR171967: reaction in the MetaNetX namespace

Reaction: 8-hydroperoxy-(5Z,9E,11Z,14Z)-eicosatetraenoate (MNXM1094910) = (5Z,8Z,11Z,14Z)-eicosatetraenoate (MNXM1107770) + O2 (MNXM735438)
Mass and charge balanced.
Compounds:
- 8-hydroperoxy-(5Z,9E,11Z,14Z)-eicosatetraenoate (MNXM1094910; chebi:146288), C20H31O4, charge -1, SMILES CCCCC/C=C\C/C=C\C=C\C(C/C=C\CCCC(=O)[O-])OO
- (5Z,8Z,11Z,14Z)-eicosatetraenoate (MNXM1107770; chebi:32395), C20H31O2, charge -1, SMILES CCCCC/C=C\C/C=C\C/C=C\C/C=C\CCCC(=O)[O-]
- O2 (MNXM735438; chebi:15379), O2, charge 0, SMILES O=O

The same reaction in each source database:
- Rhea 63284: (5Z,8Z,11Z,14Z)-eicosatetraenoate + O2 = 8-hydroperoxy-(5Z,9E,11Z,14Z)-eicosatetraenoate
